# high mobility group protein 20A
KEGG ortholog K24660
Symbol: HMG20A

[Functional classification]
- KEGG Orthology (KO) > Brite Hierarchies > Protein families: genetic information processing > Chromosome and associated proteins
- Chromosome and associated proteins > Eukaryotic type > Histone modification proteins > HDAC complexes > Other HDAC associated proteins

[Genes in model organisms]
- Homo sapiens (human): HMG20A
- Mus musculus (house mouse): Hmg20a
- Drosophila melanogaster (fruit fly): Hmg-2
- Caenorhabditis elegans (nematode): hmg-20
- Rattus norvegicus (rat): Hmg20a
- Danio rerio (zebrafish): hmg20a

[References]
- Sumoy L et al. HMG20A and HMG20B map to human chromosomes 15q24 and 19p13.3 and constitute a distinct class of HMG-box genes with ubiquitous expression. Cytogenet Cell Genet 88:62-7 (2000) doi:10.1159/000015486
